Automatic matches of the figure's words to Homo sapiens gene names (unchecked): GLA, HADH, TH, GRAP, MAL, CIT, CAT, AR, MAG, LPA, TF
Automatic matches of the figure's words to Mus musculus gene names (unchecked): Gla, pl, Hadh, Th, Grap, Mal, da, Cit, oh, Cat, Ar, am, 106821731, Mag, Tag

Caption: Reaction scheme of the metabolic model. Arrows symbolize reactions and transport processes between compartments. A, Glycogen metabolism, (B) glycolysis, (C) oxidative pentose phosphate pathway in the endoplasmic reticulum and cytosol, (D) nonoxidative pentose phosphate pathway, (E) triglyceride synthesis, (F) synthesis and degradation of lipid droplets, (G) tricarbonic acid cycle, (H) respiratory chain and oxidative phosphorylation, (I) β-oxidation of fatty acids, (J) ketone body utilization, (K) glutamate metabolism, (L) mitochondrial electrophysiology (membrane transport of ions), and (M) utilization of branched-chain amino acids. Small cylinders and cubes symbolize ion channels and ion transporters. Double arrows indicate reversible reactions, which, according to the value of the thermodynamic equilibrium constant and cellular concentrations of their reactants, may proceed in both directions. Reactions are labeled by the short names of the catalyzing enzyme or membrane transporter given in the small boxes attached to the reactions arrow. Metabolites are denoted by their short names. Full names and kinetic rate laws of reaction rates are outlined in Supplement S1. Full names of metabolites and a comparison of experimentally determined and calculated cellular metabolite concentrations are given in Table S1.
Paper: CARDIOKIN1: Computational Assessment of Myocardial Metabolic Capability in Healthy Controls and Patients With Valve Diseases. Nikolaus Berndt, et al. Circulation. 2021 Dec 14;144(24):1926-1939. PMC8663543, F1
Pathway figure: CARDIOKIN1: Computational Assessment of Myocardial Metabolic Capability in Healthy Controls and Patients With Valve Diseases
